F igure  2.—
A Genetic Screen in Drosophila for Identifying Novel Components of the Hedgehog Signaling Pathway. Russell T. Collins, et al. Genetics. 2005 May;170(1):173-184. PMC1449730, F2

Crossing scheme for the screen. EMS-mutagenized males were crossed to females with the C765-Gal4,UAS-Smo5A tester chromosome (C5). The F1 progeny with enhancement or suppression of the C5 phenotype were crossed to the backcross strain (containing the C5 chromosome, the second chromosome dominant marker Bristle, and second and third chromosome balancers). F2 flies that showed penetrant modification of the C5 phenotype were again crossed to the backcross strain to generate a balanced mutant stock and to map the modifying mutation to the second or third chromosome.

Possible Homo sapiens genes, matched automatically to the figure's text: F2, C6, F3
